Subunit: ERBB2
Organism: Homo sapiens

Complexes listed under this subunit:
- ERBB2, , Q7Z3Y4 [PDB; PDB:6bgt]
- ERBB2, BTC, ERBB4 [PDB; PDB:8u4k]
- ERBB2, NRG1, ERBB4 [PDB; PDB:8u4l]
- ERBB2 x2, Q7Z3Y4 x2 [PDB; PDB:1s78]
- ERBB2, GRB7 [PDB; PDB:2l4k, PDB:1mw4]
- PLXNB1, ERBB2 [ICELLNET; PMID 15210733]
- IGKC x2, ERBB2, , Q6GMX6 [PDB; PDB:6oge]
- ERBB2 x4, PTPN18 x4 [PDB; PDB:4gfu, PDB:4nnd]
- ERBB2-SPG1 complex: ERBB2, L1CAM [CORUM; PMID 22815787]
- GDF15-ERBB2 complex: ERBB2, GDF15 [CORUM; PMID 29636108]
- ERBB2, ERBB4 [CellChatDB, Cellinker, ICELLNET; PMID 10214951]
- ERBB2, ERBB3 [CellChatDB, Cellinker, ICELLNET; PMID 10214951, 7514177, 9312020]
- ERBB2 x2 [PDB; PDB:2n2a, PDB:8jyq, PDB:3pp0, PDB:2jwa, PDB:9iut, PDB:7jxh, PDB:4hrn, PDB:5ob4]